RECON1: Urea cycle/amino group metabolism
Organism: Homo sapiens
25 reactions and 20 genes.

1. Acetylornithine deacetylase (ACODA), EC 3.5.1.16, 3.5.1.14
   N2-Acetyl-L-ornithine + H2O → Acetate + Ornithine  (cytosol)
   Genes: ACY1
   Rhea 15941, 15942; KEGG R00669; MetaNetX MNXR95377

2. Glycine amidinotransferase (c) (GLYAMDTRc), EC 2.1.4.1
   L-Arginine + Glycine ⇌ Guanidinoacetate + Ornithine  (cytosol)
   Genes: GATM
   MetaNetX MNXR100312

3. Guanidinoacetate N-methyltransferase (c) (GACMTRc), EC 2.1.1.2
   S-Adenosyl-L-methionine + Guanidinoacetate ⇌ S-Adenosyl-L-homocysteine + Creatine cytosol + H+  (cytosol)
   Genes: GAMT or GAMT
   MetaNetX MNXR99917

4. ATP Creatine kinase (c) (CKc), EC 2.7.3.2
   ATP + Creatine cytosol ⇌ ADP + Phosphocreatine  (cytosol)
   Genes: CKB or CKM or (CKB and CKM)
   MetaNetX MNXR96757

5. Creatinine synthase (CRTNsyn)
   Phosphocreatine → Creatinine + H+ + Phosphate  (cytosol)
   MetaNetX MNXR96916

6. Creatine transport to/from mitochondria via diffusion (CREATtmdiffir)
   Creatine cytosol [cytosol] → Creatine cytosol [mitochondria]
   MetaNetX MNXR96886

7. ATP Creatine kinase (CK), EC 2.7.3.2
   ATP + Creatine cytosol ⇌ ADP + Phosphocreatine  (mitochondria)
   Genes: CKMT1B or CKMT2
   MetaNetX MNXR96757

8. Phosphocreatine transport to/from mitochondria via diffusion (PCREATtmdiffir)
   Phosphocreatine [mitochondria] → Phosphocreatine [cytosol]
   MetaNetX MNXR102417

9. Ornithine Decarboxylase (ORNDC), EC 4.1.1.17
   H+ + Ornithine → CO2 + Putrescine  (cytosol)
   Genes: ODC1
   Rhea 22964, 22967; KEGG R00670; MetaNetX MNXR102209

10. Spermidine synthase (SPMS), EC 2.5.1.16
   S-Adenosylmethioninamine + Putrescine → 5-Methylthioadenosine + H+ + Spermidine  (cytosol)
   Genes: SRM
   Rhea 12724, 12721; KEGG R01920; MetaNetX MNXR95860

11. Spermine synthase (SPRMS), EC 2.5.1.22, 2.5.1.16
   S-Adenosylmethioninamine + Spermidine → 5-Methylthioadenosine + H+ + Spermine  (cytosol)
   Genes: SMS
   Rhea 19976, 19973; KEGG R02869; MetaNetX MNXR96042

12. N acetyl g glutamyl phosphate reductase  irreversible  mitochondrial (AGPRim), EC 1.2.1.38
   N-Acetyl-L-glutamyl 5-phosphate + H+ + Nicotinamide adenine dinucleotide phosphate - reduced → N-Acetyl-L-glutamate 5-semialdehyde + Nicotinamide adenine dinucleotide phosphate + Phosphate  (mitochondria)
   Genes: ALDH18A1
   Rhea 21590, 21591; KEGG R03443; MetaNetX MNXR95530

13. Arginase (m) (ARGNm), EC 3.5.3.1
   L-Arginine + H2O → Ornithine + Urea  (mitochondria)
   Genes: ARG2
   Rhea 20572, 20569; KEGG R00551; MetaNetX MNXR95945

14. Ornithine carbamoyltransferase, irreversible (OCBTm), EC 2.1.3.3
   Carbamoyl phosphate + Ornithine → L-Citrulline + H+ + Phosphate  (mitochondria)
   Genes: OTC
   Rhea 19514, 19516; KEGG R01398; MetaNetX MNXR102137

15. L-Ornithine:2-oxo-acid aminotransferase (ORNTArm), EC 2.6.1.13
   2-Oxoglutarate + Ornithine ⇌ L-Glutamate 5-semialdehyde + L-Glutamate  (mitochondria)
   Genes: OAT
   Rhea 25163, 25161; KEGG R00667; MetaNetX MNXR102220

16. N acteylglutamate synthase  mitochondrial (ACGSm), EC 2.3.1.1
   Acetyl-CoA + L-Glutamate → N-Acetyl-L-glutamate + Coenzyme A + H+  (mitochondria)
   Genes: NAGS
   Rhea 24295, 24292; KEGG R00259; MetaNetX MNXR95259

17. Glutamate 5-kinase (m) (GLU5Km), EC 2.7.2.11
   ATP + L-Glutamate → ADP + L-Glutamate 5-phosphate  (mitochondria)
   Genes: ALDH18A1
   Rhea 14878, 14880; KEGG R00239; MetaNetX MNXR100277

18. Glutamate-5-semialdehyde dehydrogenase, mitochondria (G5SDym), EC 1.2.1.41
   L-Glutamate 5-phosphate + H+ + Nicotinamide adenine dinucleotide phosphate - reduced → L-Glutamate 5-semialdehyde + Nicotinamide adenine dinucleotide phosphate + Phosphate  (mitochondria)
   Genes: ALDH18A1
   Rhea 19541, 19543; KEGG R03313; MetaNetX MNXR99896

19. Urea transport via diffusion (UREAtm)
   Urea [cytosol] ⇌ Urea [mitochondria]
   Genes: AQP9
   Rhea 32802, 32799; MetaNetX MNXR105156

20. Arginase (ARGN), EC 3.5.3.1
   L-Arginine + H2O → Ornithine + Urea  (cytosol)
   Genes: ARG1
   Rhea 20572, 20569; KEGG R00551; MetaNetX MNXR95945

21. L-glutamate 5-semialdehyde dehydratase (spontaneous) (G5SADs)
   L-Glutamate 5-semialdehyde → 1-Pyrroline-5-carboxylate + H2O + H+  (cytosol)
   Rhea 28237, 28234; KEGG R03314; MetaNetX MNXR99897

22. Pyrroline-5-carboxylate reductase (P5CR), EC 1.5.1.2
   1-Pyrroline-5-carboxylate + 2 H+ + Nicotinamide adenine dinucleotide phosphate - reduced → Nicotinamide adenine dinucleotide phosphate + L-Proline  (cytosol)
   Genes: PYCR3 or PYCR2
   Rhea 14111, 14112; KEGG R01251; MetaNetX MNXR102302

23. Pyrroline-5-carboxylate reductase(nadh) (P5CRx), EC 1.5.1.2, 1.5.99.8
   1-Pyrroline-5-carboxylate + 2 H+ + Nicotinamide adenine dinucleotide - reduced → Nicotinamide adenine dinucleotide + L-Proline  (cytosol)
   Genes: PYCR3 or PYCR2
   Rhea 14106, 14105; KEGG R01248; MetaNetX MNXR102303

24. HCO3 equilibration reaction (HCO3Em), EC 4.2.1.1
   CO2 + H2O ⇌ H+ + Bicarbonate  (mitochondria)
   Rhea 10749, 10748; KEGG R10092, R00132; MetaNetX MNXR100482

25. Sarcosine dehydrogenase (m) (SARDHm)
   Flavin adenine dinucleotide oxidized + Sarcosine + 5,6,7,8-Tetrahydrofolate → Flavin adenine dinucleotide reduced + Glycine + 5,10-Methylenetetrahydrofolate  (mitochondria)
   Genes: SARDH
   MetaNetX MNXR104274